Organism: Pseudomonas fluorescens (strain SBW25)

Sub-pathway: protein N(6)-(lipoyl)lysine from octanoyl-[acyl-carrier-protein]
Step 1 of 2: Octanoyltransferase, gene lipB (PFLU_5417), UniProt C3K2L9, EC 2.3.1.181
  octanoyl-[ACP] + L-lysyl-[protein] = N(6)-octanoyl-L-lysyl-[protein] + holo-[ACP] + H(+) [RHEA:17665]
  Location: Cytoplasm
  Evidence for the pathway: by sequence model
Step 2 of 2: Lipoyl synthase, gene lipA (PFLU_5416), UniProt C3K2L8, EC 2.8.1.8
  [[Fe-S] cluster scaffold protein carrying a second [4Fe-4S](2+) cluster] + N(6)-octanoyl-L-lysyl-[protein] + 2 oxidized [2Fe-2S]-[ferredoxin] + 2 S-adenosyl-L-methionine + 4 H(+) = [[Fe-S] cluster scaffold protein] + N(6)-[(R)-dihydrolipoyl]-L-lysyl-[protein] + 4 Fe(3+) + 2 hydrogen sulfide + 2 5'-deoxyadenosine + 2 L-methionine + 2 reduced [2Fe-2S]-[ferredoxin] [RHEA:16585]
  Cofactors: [4Fe-4S] cluster
  Location: Cytoplasm
  Function: Catalyzes the radical-mediated insertion of two sulfur atoms into the C-6 and C-8 positions of the octanoyl moiety bound to the lipoyl domains of lipoate-dependent enzymes, thereby converting the octanoylated domains into lipoylated derivatives.
  Evidence for the pathway: by sequence model

Pathway: protein lipoylation via endogenous pathway (protein modification) in Pseudomonas fluorescens (strain SBW25).
